MNXR155438: Transport of CysGluTrp, Extracellular

Reaction: PMF (MNXM01) [side 1] + Cystyl-Glutamyl-Tryptophan (MNXM744680) [side 1] = PMF (MNXM01) [side 2] + Cystyl-Glutamyl-Tryptophan (MNXM744680) [side 2]
Mass and charge balanced. Transport between compartments.
Compounds:
- PMF (MNXM01; mnx:PMF), H, charge 1, SMILES [H+]
- Cystyl-Glutamyl-Tryptophan (MNXM744680; biggM:cysglutrp), C19H23N4O6S, charge -1, SMILES N[C@H](CS)C(=O)N[C@@H](CCC(=O)[O-])C(=O)N[C@H](CC1=CNC2=C1C=CC=C2)C(=O)O

The same reaction in each source database:
- BiGG CYSGLUTRPt (Transport of CysGluTrp, Extracellular): H+ [cytosol] + Cystyl-Glutamyl-Tryptophan [cytosol] = H+ [extracellular] + Cystyl-Glutamyl-Tryptophan [extracellular]
- VMH CYSGLUTRPt: h [extracellular] + Cystyl-Glutamyl-Tryptophan [extracellular] => h [cytosol] + Cystyl-Glutamyl-Tryptophan [cytosol]
